Text mining of the figure suggests these Homo sapiens genes: RBP4, STRA6, RDH5, ADH7, ALDH1A2, ALDH1A1, ALDH1A3, CYP26A1, CYP26B1, CYP26C1, RDH10

Caption: Retinoic acid (RA)-signaling pathway. Extracellular binding and import of retinol, retinol conversion, oxidation of retinaldehyde to ATRA and/or 9-cis-RA, binding to RA receptors (RAR, RXR), degradation of RA to metabolites, and activation/repression of retinoic acid response elements (RARE). This diagram shows the activation (Arrow) of a target gene (Red box). Lightning bolts indicate genes with associated human eye development diseases. Abbreviations: RBP4, retinol-binding protein 4; STRA6, stimulated by retinoic acid 6; RDH5, retinol dehydrogenase 5; RDH10, retinol dehydrogenase 10; ADH1, alcohol dehydrogenase 1; ADH7, alcohol dehydrogenase 7; CRBP, cellular retinol-binding protein; ALDH1A1, aldehyde dehydrogenase 1 family member A1; ALDH1A2, aldehyde dehydrogenase 1 family member A2; ALDH1A3, aldehyde dehydrogenase 1 family member A3; CYP26A1, cytochrome P450 family 26 subfamily A member 1; CYP26B1, cytochrome P450 family 26 subfamily B member 1; CYP26C1, cytochrome P450 family 26 subfamily C member 1; ATRA, all-trans-retinoic acid ; 9-cis-RA; RAR, retinoic acid receptor ; RXR, Retinoic X Receptor; RARE, retinoic acid response elements.
Paper: Genetics and functions of the retinoic acid pathway, with special emphasis on the eye. Brian Thompson, et al. Hum Genomics. 2019;13:61. PMC6892198, Fig. 1
Pathway figure: Retinoic acid (RA)-signaling pathway
